MNXR181952: aldehyde dehydrogenase [NAD(P)+]

Reaction: NADH + Methyl 9-oxononanoate = (6E)-8-oxogeranial + NAD(+) + H2O
Not balanced or not checked.
Compounds:
- NADH (MNXM10; chebi:57945), C21H27N7O14P2, charge -2, SMILES NC(=O)C1=CN([C@@H]2O[C@H](COP(=O)([O-])OP(=O)([O-])OC[C@H]3O[C@@H](N4C=NC5=C4N=CN=C5N)[C@H](O)[C@@H]3O)[C@@H](O)[C@H]2O)C=CC1
- Methyl 9-oxononanoate (MNXM61736; chebi:177721), C10H18O3, charge 0, SMILES COC(=O)CCCCCCCC=O
- (6E)-8-oxogeranial (MNXM1790; chebi:64239), C10H14O2, charge 0, SMILES C/C(C=O)=C\CC/C(C)=C/C=O
- NAD(+) (MNXM8; chebi:57540), C21H26N7O14P2, charge -1, SMILES NC(=O)C1=CC=C[N+]([C@@H]2O[C@H](COP(=O)([O-])OP(=O)([O-])OC[C@H]3O[C@@H](N4C=NC5=C4N=CN=C5N)[C@H](O)[C@@H]3O)[C@@H](O)[C@H]2O)=C1
- H2O (WATER; mnx:WATER), H2O, charge 0, SMILES [H]O[H]
EC numbers: 1.2.1.5 (aldehyde dehydrogenase [NAD(P)(+)])

The same reaction in each source database:
- ModelSEED rxn36643 (aldehyde dehydrogenase [NAD(P)+]; ALDEHYDE-DEHYDROGENASE-NADORNOP+-RXN.c.metaexp.CPD-9840_CPD-9978_NAD_NADH; ALDH; aldehyde:NAD(P)+ oxidoreductase): H2O + NAD + 3 H+ + 8-Oxogeranial = NADH + methyl 8-formyloctanoate
